MNXR161065: Phospholipid: diacylglycerol acyltransferase (22:6(4Z,7Z,10Z,13Z,16Z,19Z)/20:5(5Z,8Z,11Z,14Z,17Z)/20:4(5Z,8Z,11Z,14Z))

Reaction: 1,2-Diacyl-sn-glycerol(22:6(4Z,7Z,10Z,13Z,16Z,19Z)/20:5(5Z,8Z,11Z,14Z,17Z)) (MNXM1091585) + Phosphatidylethanolamine(20:5(5Z,8Z,11Z,14Z,17Z)/20:4(5Z,8Z,11Z,14Z)) (MNXM1093907) = 1-20:5(5Z,8Z,11Z,14Z,17Z)-2-lysophosphatidylethanolamine (MNXM1091657) + Triacylglycerol (22:6(4Z,7Z,10Z,13Z,16Z,19Z)/20:5(5Z,8Z,11Z,14Z,17Z)/20:4(5Z,8Z,11Z,14Z)) (MNXM1094235)
Not balanced or not checked.
Compounds:
- 1,2-Diacyl-sn-glycerol(22:6(4Z,7Z,10Z,13Z,16Z,19Z)/20:5(5Z,8Z,11Z,14Z,17Z)) (MNXM1091585; biggM:12dgr226n3205n3)
- Phosphatidylethanolamine(20:5(5Z,8Z,11Z,14Z,17Z)/20:4(5Z,8Z,11Z,14Z)) (MNXM1093907; biggM:pe205n3204n6)
- 1-20:5(5Z,8Z,11Z,14Z,17Z)-2-lysophosphatidylethanolamine (MNXM1091657; biggM:1agpe205)
- Triacylglycerol (22:6(4Z,7Z,10Z,13Z,16Z,19Z)/20:5(5Z,8Z,11Z,14Z,17Z)/20:4(5Z,8Z,11Z,14Z)) (MNXM1094235; biggM:tag226n3205n3204n6)

The same reaction in each source database:
- BiGG PLDAGAT_DHA_EPA_ARA_PE_15_c (Phospholipid: diacylglycerol acyltransferase (22:6(4Z,7Z,10Z,13Z,16Z,19Z)/20:5(5Z,8Z,11Z,14Z,17Z)/20:4(5Z,8Z,11Z,14Z))): 1-20:5(5Z,8Z,11Z,14Z,17Z)-2-lysophosphatidylethanolamine + Triacylglycerol (22:6(4Z,7Z,10Z,13Z,16Z,19Z)/20:5(5Z,8Z,11Z,14Z,17Z)/20:4(5Z,8Z,11Z,14Z)) = 1,2-Diacyl-sn-glycerol(22:6(4Z,7Z,10Z,13Z,16Z,19Z)/20:5(5Z,8Z,11Z,14Z,17Z)) + Phosphatidylethanolamine(20:5(5Z,8Z,11Z,14Z,17Z)/20:4(5Z,8Z,11Z,14Z))
